EC 5.3.1.33: L-erythrulose 1-phosphate isomerase (BRENDA)
Reaction: L-erythrulose 1-phosphate = D-erythrulose 4-phosphate
Class: Isomerases > Intramolecular oxidoreductases > Interconverting aldoses and ketoses, and related compounds
Synonyms: D-3-tetrulose-4-phosphate isomerase, eryH, TpiA2
MetaCyc pathways: D-apionate degradation I (xylose isomerase family decarboxylase); D-apionate degradation II (RLP decarboxylase); L-threitol degradation; erythritol degradation I

Protein:
- eryH (Q2YIQ6); Brucella abortus, Brucella abortus 2308 [Barbier 2014]

Natural substrates and products:
- L-erythrulose 1-phosphate -> D-erythrulose 4-phosphate (the enzyme participates in erythritol catabolism); Brucella abortus, Brucella abortus 2308 [Barbier 2014]

Substrates and products:
- L-erythrulose 1-phosphate -> D-erythrulose 4-phosphate; Brucella abortus, Brucella abortus 2308 [Barbier 2014]

Function:
- malfunction (the enzyme participates in erythritol catabolism. Erythritol is an important nutrient for Brucella, a worldwide pathogen that finds this four-carbon polyol in genital tissues); Brucella abortus [Barbier 2014]

pH optimum:
- 8 (assay at); Brucella abortus [Barbier 2014]

Temperature optimum:
- 30 °C (assay at); Brucella abortus [Barbier 2014]

Cloning:
- tpiA2 is inserted into a pET15b vector, which allows expression of N-terminal His-tagged proteins in Escherichia coli Bl21pLysS; Brucella abortus [Barbier 2014]

Names used:
- D-3-tetrulose-4-phosphate isomerase; Brucella abortus [Barbier 2014]
- eryH; Brucella abortus [Barbier 2014]
- TpiA2; Brucella abortus [Barbier 2014]

References:
[Barbier 2014] Barbier, T.; Collard, F.; Zuniga-Ripa, A.; Moriyon, I.; Godard, T.; Becker, J.; Wittmann, C.; Van Schaftingen, E.; Letesson, J.J. Erythritol feeds the pentose phosphate pathway via three new isomerases leading to D-erythrose-4-phosphate in Brucella (2014), Proc. Natl. Acad. Sci. USA, 111, 17815-17820.